Pathway figure: MicroRNAs as major players in immune-mediated beta-cell damage in autoimmune diabetes
Paper: MicroRNAs: Novel Players in the Dialogue between Pancreatic Islets and Immune System in Autoimmune Diabetes. Giuliana Ventriglia, et al. Biomed Res Int. 2015;2015:749734. PMC4538424, F1
Automatic matches of the figure's words to Homo sapiens gene names (unchecked): IL16, IRAK1, MIR21, MIR146A, PDCD4, VAMP2

Caption: MicroRNAs as major players in immune-mediated beta-cell damage in autoimmune diabetes. The figure reports a representing scheme of microRNAs (miRNA) response induced by infiltrating immune cells (mainly CD4+ and CD8+ T-lymphocytes, B-lymphocytes, and macrophages) and secreted cytokines. The secretion of IL-1β, TNF-α, and IFN-γ induces changes in expression of several miRNAs. Specifically, upregulation of miR-146a, miR-34, miR-21, and miR-29s is shown. Each miRNA targeting specific genes (with consequent inhibition of their expression) is reported as a red dotted arrow, while the activation of a specific mechanism is represented as green dotted arrow. Upregulation of miR-146a induces the activation of apoptosis pathway through a not yet understood mechanism, while inhibiting the expression of Traf6 and Irak1 (NF-κB pathway). Upregulation of miR-34 leads to reduction of antiapoptotic gene Bcl-2 and of VAMP2, a molecule involved in the fusion of insulin granules to the plasma membrane. The increased expression of miR-21 leads to a partial protection from apoptosis through the inhibition of cell death inducer PDCD4. It also decreases expression levels of VAMP2, thus blocking insulin secretion. Finally, upregulation of miR-29s (miR-29a-b-c) leads to reduction of OC2 (Onecut2), a transcriptional repressor of granuphilin-4 (inhibitor of insulin secretion), thus leading to its upregulation and subsequently to a reduced insulin exocytosis.
